Spock3 (MGI:MGI:1920152)
Organism: Mus musculus
Type: Gene Ontology causal activity model

Annotated activities:
- Spock3 has glycosaminoglycan binding [direct assay: PMID 18757743]